Relations of Homo sapiens thiamine(1+) in Recon X, through Pathway Commons
Pathway Commons derived these pairs by rule from the database's reactions. Any PMIDs belong to those reactions, and may not test the pair.

thiamine(1+) is produced from thiamine(1+) monophosphate(2-) [PMID 8522961, 11997266].
thiamine(1+) is used to produce adenosine 5'-monophosphate; thiamine(1+) diphosphate(1-).